Phosphorylated MAP kinase kinase kinase SSK2 (MAP kinase kinase kinase SSK2, SSK2, UniProt P53599)

Organism: Saccharomyces cerevisiae S288C
Cofactors: Phosphate
EC: 2.7.11.25

Regulation:
Phosphorylated Osmolarity two-component system protein SSK1 activates (+) Phosphorylated MAP kinase kinase kinase SSK2
Osmolarity two-component system protein SSK1 activates (+) Phosphorylated MAP kinase kinase kinase SSK2
Phosphorylated MAP kinase kinase kinase SSK2 activates (+) MAP kinase kinase PBS2

Function:
Kinase involved in a signal transduction pathway that is activated by changes in the osmolarity of the extracellular environment. Activates the PBS2 MAP kinase kinase by phosphorylation.